Curated chemical-gene interactions, Comparative Toxicogenomics Database
Organism: Mus musculus

Interactions in context:
- APC protein affects the abundance of the compound (PMID 16202642)
- APC protein affects the susceptibility to the compound (PMID 16202642)
- CYP1A1 protein affects the abundance of the compound (PMID 17052995)
- XPA protein affects the abundance of the compound (PMID 10755388, 16962818)
- XPA protein affects the reaction [2-amino-1-methyl-6-phenylimidazo(4,5-b)pyridine results in increased abundance of the compound] (PMID 10755388)

Compound: 2-amino-1-methyl-6-phenolimidazo(4,5-b)pyridine-DNA adduct (MeSH C502239)
